A drug

[Properties]
Formula: C23H25N5O5. CH4SO3
Exact mass: 547.1737
Mol weight: 547.58

[Efficacy]
Antihypertensive, alpha1-Adrenergic receptor antagonist

[Diseases]
Hypertension

[Targets]
ADRA1

[Pathways of the targets]
Neuroactive ligand-receptor interaction (hsa04080)
Adrenergic signaling in cardiomyocytes (hsa04261)
Vascular smooth muscle contraction (hsa04270)

[Class]
Cardiovascular agent
DG01466  Adrenergic receptor antagonist
DG01465  alpha-Adrenergic receptor antagonist
DG01457  alpha1-Adrenergic receptor antagonist
DG01739  Peripherally-acting antiadrenergic
DG03231  Antihypertensive

Name of this drug: Doxazosin mesylate (USP)
KEGG drug D00608
Also called: Doxazosin mesilate (JP18); Cardura (TN)

[Products]
DOXAZOSIN (A-S Medication Solutions), DOXAZOSIN (A-S Medication Solutions), DOXAZOSIN (A-S Medication Solutions), DOXAZOSIN (A-S Medication Solutions), DOXAZOSIN (A-S Medication Solutions), DOXAZOSIN (A-S Medication Solutions), DOXAZOSIN (A-S Medication Solutions), DOXAZOSIN (A-S Medication Solutions), DOXAZOSIN (Accord Healthcare), DOXAZOSIN (American Health Packaging), DOXAZOSIN (Aphena Pharma Solutions - Tennessee), DOXAZOSIN (Aphena Pharma Solutions - Tennessee), DOXAZOSIN (Aphena Pharma Solutions - Tennessee), DOXAZOSIN (Aphena Pharma Solutions - Tennessee), DOXAZOSIN (Aphena Pharma Solutions - Tennessee), DOXAZOSIN (Aphena Pharma Solutions - Tennessee), DOXAZOSIN (Aphena Pharma Solutions - Tennessee), DOXAZOSIN (Aphena Pharma Solutions - Tennessee), DOXAZOSIN (Apotex Corp.), DOXAZOSIN (Aurobindo Pharma Limited), DOXAZOSIN (AvKARE), DOXAZOSIN (AvPAK), DOXAZOSIN (Bryant Ranch Prepack), DOXAZOSIN (Bryant Ranch Prepack), DOXAZOSIN (Bryant Ranch Prepack), DOXAZOSIN (Bryant Ranch Prepack), DOXAZOSIN (Bryant Ranch Prepack), DOXAZOSIN (Bryant Ranch Prepack), DOXAZOSIN (Cardinal Health 107), DOXAZOSIN (Heritage Pharmaceuticals Inc. d/b/a Avet Pharmaceuticals), DOXAZOSIN (Major Pharmaceuticals), DOXAZOSIN (Mylan Pharmaceuticals), DOXAZOSIN (Northwind Health Company), DOXAZOSIN (Northwind Health Company), DOXAZOSIN (NuCare Pharmaceuticals), DOXAZOSIN (NuCare Pharmaceuticals), DOXAZOSIN (NuCare Pharmaceuticals), DOXAZOSIN (NuCare Pharmaceuticals), DOXAZOSIN (NuCare Pharmaceuticals), DOXAZOSIN (NuCare Pharmaceuticals), DOXAZOSIN (PD-Rx Pharmaceuticals), DOXAZOSIN (Preferred Pharmaceuticals), DOXAZOSIN (Preferred Pharmaceuticals), DOXAZOSIN (Proficient Rx LP), DOXAZOSIN (Proficient Rx LP), DOXAZOSIN (REMEDYREPACK), DOXAZOSIN (REMEDYREPACK), DOXAZOSIN (REMEDYREPACK), DOXAZOSIN (Rising Pharma Holdings), DOXAZOSIN (Teva Pharmaceuticals USA), DOXAZOSIN (Upsher-Smith laboratories), DOXAZOSIN (Zydus Lifesciences Limited), DOXAZOSIN (Zydus Pharmaceuticals USA), DOXAZOSIN (direct rx), DOXAZOSIN MESYLATE (Aphena Pharma Solutions - Tennessee), DOXAZOSIN MESYLATE (Chartwell RX), DOXAZOSIN MESYLATE (Mylan Pharmaceuticals), DOXAZOSIN MESYLATE (Unichem Pharmaceuticals (USA))

[Classification]
Anatomical Therapeutic Chemical (ATC) classification > C CARDIOVASCULAR SYSTEM > C02 ANTIHYPERTENSIVES > C02C ANTIADRENERGIC AGENTS, PERIPHERALLY ACTING > C02CA Alpha-adrenoreceptor antagonists > C02CA04 Doxazosin
USP drug classification > Cardiovascular Agents > Alpha-adrenergic Blocking Agents > Doxazosin
USP drug classification > Genitourinary Agents > Benign Prostatic Hypertrophy Agents > Doxazosin
Therapeutic category of drugs in Japan > 2  Agents affecting individual organs > 21  Cardiovascular agents > 214  Antihypertensives > 2149  Others
Drug groups > Cardiovascular agent > DG01466  Adrenergic receptor antagonist > DG01465  alpha-Adrenergic receptor antagonist > DG01457  alpha1-Adrenergic receptor antagonist > DG00256  Doxazosin
Drug groups > Cardiovascular agent > DG01739  Peripherally-acting antiadrenergic > DG00256  Doxazosin
Drug groups > Cardiovascular agent > DG03231  Antihypertensive > DG00256  Doxazosin
Drug classes > Cardiovascular agent > DG03231  Antihypertensive
Target-based classification of drugs > G Protein-coupled receptors > Rhodopsin family > Adrenaline > ADRA1
Drugs listed in the Japanese Pharmacopoeia > Chemicals

[Comment]
Prazosin derivative
Therapeutic category: 2149
ATC code: C02CA04
Chemical structure group: DG00256
Product (DG00256): D00608<JP/US>

[Cross-references]
CAS: 77883-43-3
PubChem: 7847674
ChEBI: 4709
LigandBox: D00608
NIKKAJI: J327.980D
